Glycerophospholipid metabolism in Escherichia coli NA114 (part 2 of 2)
Subsystem of iECNA114_1301, a genome-scale metabolic model of Escherichia coli NA114. It holds 248 reactions and 26 genes.
The model file names no subsystems; reactions are grouped by the subsystem or pathway that their identifiers have in BiGG, VMH, KEGG or MetaCyc, so a group may be only a fragment of its pathway.

125. 2-acyl-glycerophospho-glycerol acyltransferase (n-C18:1)
   2-Acyl-sn-glycero-3-phosphoglycerol (n-C18:1) + ATP + Octadecenoate (n-C18:1) → AMP + Phosphatidylglycerol (dioctadec-11-enoyl, n-C18:1) + Diphosphate  (cytosol)
   Genes: aas [ECNA114_2896]

126. Apolipoprotein N-acyltransferase (phosphatidylethanolamine, periplasm)
   Applipoprotein + Phosphatidylethanolamine (dihexadecanoyl, n-C16:0) → 2-Acyl-sn-glycero-3-phosphoethanolamine (n-C16:0) + Lipoprotein  (periplasm)
   Genes: lnt [ECNA114_0596] and lpp [ECNA114_1724]

127. Aldose reductase (acetol)
   Acetol cytosol + H+ + NADH → (R)-Propane-1,2-diol + NAD+  (cytosol)
   Genes: gldA [ECNA114_4086]

128. Glycerophosphodiester phosphodiesterase (Glycerophosphoserine), EC 3.1.4.46
   Glycerophosphoserine + H2O → Glycerol 3-phosphate + H+ + L-Serine  (cytosol)
   Genes: ugpQ [ECNA114_3555]

129. Glycerophosphodiester phosphodiesterase (Glycerophosphoserine), EC 3.1.4.46
   Glycerophosphoserine + H2O → Glycerol 3-phosphate + H+ + L-Serine  (periplasm)
   Genes: glpQ [ECNA114_2331]

130. Glycerophosphodiester phosphodiesterase (Glycerophosphoinositol), EC 3.1.4.44
   Sn-Glycero-3-phospho-1-inositol + H2O → Glycerol 3-phosphate + H+ + Myo-Inositol  (cytosol)
   Genes: ugpQ [ECNA114_3555]

131. Glycerophosphodiester phosphodiesterase (Glycerophosphoinositol), EC 3.1.4.44
   Sn-Glycero-3-phospho-1-inositol + H2O → Glycerol 3-phosphate + H+ + Myo-Inositol  (periplasm)
   Genes: glpQ [ECNA114_2331]

132. Glycerophosphodiester phosphodiesterase (Glycerophosphocholine), EC 3.1.4.46, 3.1.4.2
   Sn-Glycero-3-phosphocholine + H2O → Choline + Glycerol 3-phosphate + H+  (cytosol)
   Genes: ugpQ [ECNA114_3555]

133. Glycerophosphodiester phosphodiesterase (Glycerophosphocholine), EC 3.1.4.46, 3.1.4.2
   Sn-Glycero-3-phosphocholine + H2O → Choline + Glycerol 3-phosphate + H+  (periplasm)
   Genes: glpQ [ECNA114_2331]

134. Lysophospholipase L2 (2-acylglycerophosphotidate, n-C12:0), EC 3.1.1.5
   2-dodecanoyl-sn-glycerol 3-phosphate + H2O → Dodecanoate (n-C12:0) + Glycerol 3-phosphate + 2 H+  (cytosol)
   Genes: pldB [ECNA114_4117]

135. Lysophospholipase L2 (2-acylglycerophosphotidate, n-C14:0), EC 3.1.1.5
   2-tetradecanoyl-sn-glycerol 3-phosphate + H2O → Glycerol 3-phosphate + 2 H+ + Tetradecanoate (n-C14:0)  (cytosol)
   Genes: pldB [ECNA114_4117]

136. Lysophospholipase L2 (2-acylglycerophosphotidate, n-C14:1), EC 3.1.1.5
   2-tetradec-7-enoyl-sn-glycerol 3-phosphate + H2O → Glycerol 3-phosphate + 2 H+ + Tetradecenoate (n-C14:1)  (cytosol)
   Genes: pldB [ECNA114_4117]

137. Lysophospholipase L2 (2-acylglycerophosphotidate, n-C16:0), EC 3.1.1.5
   2-hexadecanoyl-sn-glycerol 3-phosphate + H2O → Glycerol 3-phosphate + 2 H+ + Hexadecanoate (n-C16:0)  (cytosol)
   Genes: pldB [ECNA114_4117]

138. Lysophospholipase L2 (2-acylglycerophosphotidate, n-C16:1)
   2-hexadec-9-enoyl-sn-glycerol 3-phosphate + H2O → Glycerol 3-phosphate + 2 H+ + Hexadecenoate (n-C16:1)  (cytosol)
   Genes: pldB [ECNA114_4117]

139. Lysophospholipase L2 (2-acylglycerophosphotidate, n-C18:0), EC 3.1.1.5
   2-octadecanoyl-sn-glycerol 3-phosphate + H2O → Glycerol 3-phosphate + 2 H+ + Octadecanoate (n-C18:0)  (cytosol)
   Genes: pldB [ECNA114_4117]

140. Lysophospholipase L2 (2-acylglycerophosphotidate, n-C18:1)
   2-octadec-11-enoyl-sn-glycerol 3-phosphate + H2O → Glycerol 3-phosphate + 2 H+ + Octadecenoate (n-C18:1)  (cytosol)
   Genes: pldB [ECNA114_4117]

141. Lysophospholipase L2 (2-acylglycerophosphoethanolamine, n-C12:0)
   2-Acyl-sn-glycero-3-phosphoethanolamine (n-C12:0) + H2O → Dodecanoate (n-C12:0) + Sn-Glycero-3-phosphoethanolamine + H+  (cytosol)
   Genes: pldB [ECNA114_4117]

142. Lysophospholipase L2 (2-acylglycerophosphoethanolamine, n-C14:0)
   2-Acyl-sn-glycero-3-phosphoethanolamine (n-C14:0) + H2O → Sn-Glycero-3-phosphoethanolamine + H+ + Tetradecanoate (n-C14:0)  (cytosol)
   Genes: pldB [ECNA114_4117]

143. Lysophospholipase L2 (2-acylglycerophosphoethanolamine, n-C14:1)
   2-Acyl-sn-glycero-3-phosphoethanolamine (n-C14:1) + H2O → Sn-Glycero-3-phosphoethanolamine + H+ + Tetradecenoate (n-C14:1)  (cytosol)
   Genes: pldB [ECNA114_4117]

144. Lysophospholipase L2 (2-acylglycerophosphoethanolamine, n-C16:0), EC 3.1.1.5
   2-Acyl-sn-glycero-3-phosphoethanolamine (n-C16:0) + H2O → Sn-Glycero-3-phosphoethanolamine + H+ + Hexadecanoate (n-C16:0)  (cytosol)
   Genes: pldB [ECNA114_4117]

145. Lysophospholipase L2 (2-acylglycerophosphoethanolamine, n-C16:1)
   2-Acyl-sn-glycero-3-phosphoethanolamine (n-C16:1) + H2O → Sn-Glycero-3-phosphoethanolamine + H+ + Hexadecenoate (n-C16:1)  (cytosol)
   Genes: pldB [ECNA114_4117]

146. Lysophospholipase L2 (2-acylglycerophosphoethanolamine, n-C18:0), EC 3.1.1.5
   2-Acyl-sn-glycero-3-phosphoethanolamine (n-C18:0) + H2O → Sn-Glycero-3-phosphoethanolamine + H+ + Octadecanoate (n-C18:0)  (cytosol)
   Genes: pldB [ECNA114_4117]

147. Lysophospholipase L2 (2-acylglycerophosphoethanolamine, n-C18:1)
   2-Acyl-sn-glycero-3-phosphoethanolamine (n-C18:1) + H2O → Sn-Glycero-3-phosphoethanolamine + H+ + Octadecenoate (n-C18:1)  (cytosol)
   Genes: pldB [ECNA114_4117]

148. Lysophospholipase L2 (2-acylglycerophosphoglycerol, n-C12:0)
   2-Acyl-sn-glycero-3-phosphoglycerol (n-C12:0) + H2O → Dodecanoate (n-C12:0) + Glycerophosphoglycerol + H+  (cytosol)
   Genes: pldB [ECNA114_4117]

149. Lysophospholipase L2 (2-acylglycerophosphoglycerol, n-C14:0)
   2-Acyl-sn-glycero-3-phosphoglycerol (n-C14:0) + H2O → Glycerophosphoglycerol + H+ + Tetradecanoate (n-C14:0)  (cytosol)
   Genes: pldB [ECNA114_4117]

150. Lysophospholipase L2 (2-acylglycerophosphoglycerol, n-C14:1)
   2-Acyl-sn-glycero-3-phosphoglycerol (n-C14:1) + H2O → Glycerophosphoglycerol + H+ + Tetradecenoate (n-C14:1)  (cytosol)
   Genes: pldB [ECNA114_4117]

151. Lysophospholipase L2 (2-acylglycerophosphoglycerol, n-C16:0)
   2-Acyl-sn-glycero-3-phosphoglycerol (n-C16:0) + H2O → Glycerophosphoglycerol + H+ + Hexadecanoate (n-C16:0)  (cytosol)
   Genes: pldB [ECNA114_4117]

152. Lysophospholipase L2 (2-acylglycerophosphoglycerol, n-C16:1)
   2-Acyl-sn-glycero-3-phosphoglycerol (n-C16:1) + H2O → Glycerophosphoglycerol + H+ + Hexadecenoate (n-C16:1)  (cytosol)
   Genes: pldB [ECNA114_4117]

153. Lysophospholipase L2 (2-acylglycerophosphoglycerol, n-C18:0)
   2-Acyl-sn-glycero-3-phosphoglycerol (n-C18:0) + H2O → Glycerophosphoglycerol + H+ + Octadecanoate (n-C18:0)  (cytosol)
   Genes: pldB [ECNA114_4117]

154. Lysophospholipase L2 (2-acylglycerophosphoglycerol, n-C18:1)
   2-Acyl-sn-glycero-3-phosphoglycerol (n-C18:1) + H2O → Glycerophosphoglycerol + H+ + Octadecenoate (n-C18:1)  (cytosol)
   Genes: pldB [ECNA114_4117]

155. Phospholipase A1 (phosphatidylethanolamine, n-C12:0) (periplasm)
   H2O + Phosphatidylethanolamine (didodecanoyl, n-C12:0) → 2-Acyl-sn-glycero-3-phosphoethanolamine (n-C12:0) + Dodecanoate (n-C12:0) + H+  (periplasm)
   Genes: pldA [ECNA114_4112]

156. Phospholipase A1 (phosphatidylethanolamine, n-C14:0) (periplasm)
   H2O + Phosphatidylethanolamine (ditetradecanoyl, n-C14:0) → 2-Acyl-sn-glycero-3-phosphoethanolamine (n-C14:0) + H+ + Tetradecanoate (n-C14:0)  (periplasm)
   Genes: pldA [ECNA114_4112]

157. Phospholipase A1 (phosphatidylethanolamine, n-C14:1) (periplasm)
   H2O + Phosphatidylethanolamine (ditetradec-7-enoyl, n-C14:1) → 2-Acyl-sn-glycero-3-phosphoethanolamine (n-C14:1) + H+ + Tetradecenoate (n-C14:1)  (periplasm)
   Genes: pldA [ECNA114_4112]

158. Phospholipase A1 (phosphatidylethanolamine, n-C16:0) (periplasm), EC 3.1.1.32
   H2O + Phosphatidylethanolamine (dihexadecanoyl, n-C16:0) → 2-Acyl-sn-glycero-3-phosphoethanolamine (n-C16:0) + H+ + Hexadecanoate (n-C16:0)  (periplasm)
   Genes: pldA [ECNA114_4112]

159. Phospholipase A1 (phosphatidylethanolamine, n-C16:1) (periplasm)
   H2O + Phosphatidylethanolamine (dihexadec-9enoyl, n-C16:1) → 2-Acyl-sn-glycero-3-phosphoethanolamine (n-C16:1) + H+ + Hexadecenoate (n-C16:1)  (periplasm)
   Genes: pldA [ECNA114_4112]

160. Phospholipase A1 (phosphatidylethanolamine, n-C18:0) (periplasm), EC 3.1.1.32
   H2O + Phosphatidylethanolamine (dioctadecanoyl, n-C18:0) → 2-Acyl-sn-glycero-3-phosphoethanolamine (n-C18:0) + H+ + Octadecanoate (n-C18:0)  (periplasm)
   Genes: pldA [ECNA114_4112]

161. Phospholipase A1 (phosphatidylethanolamine, n-C18:1) (periplasm)
   H2O + Phosphatidylethanolamine (dioctadec-11-enoyl, n-C18:1) → 2-Acyl-sn-glycero-3-phosphoethanolamine (n-C18:1) + H+ + Octadecenoate (n-C18:1)  (periplasm)
   Genes: pldA [ECNA114_4112]

162. Phospholipase A2 (phosphatidylethanolamine, n-C12:0) (periplasm)
   H2O + Phosphatidylethanolamine (didodecanoyl, n-C12:0) → 1-Acyl-sn-glycero-3-phosphoethanolamine (n-C12:0) + Dodecanoate (n-C12:0) + H+  (periplasm)
   Genes: pldA [ECNA114_4112]

163. Lysophospholipase L1 (2-acylglycerophosphoethanolamine, n-C12:0) (periplasm)
   1-Acyl-sn-glycero-3-phosphoethanolamine (n-C12:0) + H2O → Dodecanoate (n-C12:0) + Sn-Glycero-3-phosphoethanolamine + H+  (periplasm)
   Genes: tesA [ECNA114_0476]

164. Glycerophosphodiester phosphodiesterase (Glycerophosphoethanolamine), EC 3.1.4.46, 3.1.4.2
   Sn-Glycero-3-phosphoethanolamine + H2O → Ethanolamine + Glycerol 3-phosphate + H+  (periplasm)
   Genes: glpQ [ECNA114_2331]

165. Phospholipase A2 (phosphatidylethanolamine, n-C14:0) (periplasm)
   H2O + Phosphatidylethanolamine (ditetradecanoyl, n-C14:0) → 1-Acyl-sn-glycero-3-phosphoethanolamine (n-C14:0) + H+ + Tetradecanoate (n-C14:0)  (periplasm)
   Genes: pldA [ECNA114_4112]

166. Lysophospholipase L1 (2-acylglycerophosphoethanolamine, n-C14:0) (periplasm)
   1-Acyl-sn-glycero-3-phosphoethanolamine (n-C14:0) + H2O → Sn-Glycero-3-phosphoethanolamine + H+ + Tetradecanoate (n-C14:0)  (periplasm)
   Genes: tesA [ECNA114_0476]

167. Phospholipase A2 (phosphatidylethanolamine, n-C14:1) (periplasm)
   H2O + Phosphatidylethanolamine (ditetradec-7-enoyl, n-C14:1) → 1-Acyl-sn-glycero-3-phosphoethanolamine (n-C14:1) + H+ + Tetradecenoate (n-C14:1)  (periplasm)
   Genes: pldA [ECNA114_4112]

168. Lysophospholipase L1 (2-acylglycerophosphoethanolamine, n-C14:1) (periplasm)
   1-Acyl-sn-glycero-3-phosphoethanolamine (n-C14:1) + H2O → Sn-Glycero-3-phosphoethanolamine + H+ + Tetradecenoate (n-C14:1)  (periplasm)
   Genes: tesA [ECNA114_0476]

169. Phospholipase A2 (phosphatidylethanolamine, n-C16:0) (periplasm)
   H2O + Phosphatidylethanolamine (dihexadecanoyl, n-C16:0) → 1-Acyl-sn-glycero-3-phosphoethanolamine (n-C16:0) + H+ + Hexadecanoate (n-C16:0)  (periplasm)
   Genes: pldA [ECNA114_4112]

170. Lysophospholipase L1 (2-acylglycerophosphoethanolamine, n-C16:0) (periplasm)
   1-Acyl-sn-glycero-3-phosphoethanolamine (n-C16:0) + H2O → Sn-Glycero-3-phosphoethanolamine + H+ + Hexadecanoate (n-C16:0)  (periplasm)
   Genes: tesA [ECNA114_0476]

171. Phospholipase A2 (phosphatidylethanolamine, n-C16:1) (periplasm)
   H2O + Phosphatidylethanolamine (dihexadec-9enoyl, n-C16:1) → 1-Acyl-sn-glycero-3-phosphoethanolamine (n-C16:1) + H+ + Hexadecenoate (n-C16:1)  (periplasm)
   Genes: pldA [ECNA114_4112]

172. Lysophospholipase L1 (2-acylglycerophosphoethanolamine, n-C16:1) (periplasm)
   1-Acyl-sn-glycero-3-phosphoethanolamine (n-C16:1) + H2O → Sn-Glycero-3-phosphoethanolamine + H+ + Hexadecenoate (n-C16:1)  (periplasm)
   Genes: tesA [ECNA114_0476]

173. Phospholipase A2 (phosphatidylethanolamine, n-C18:0) (periplasm)
   H2O + Phosphatidylethanolamine (dioctadecanoyl, n-C18:0) → 1-Acyl-sn-glycero-3-phosphoethanolamine (n-C18:0) + H+ + Octadecanoate (n-C18:0)  (periplasm)
   Genes: pldA [ECNA114_4112]

174. Lysophospholipase L1 (2-acylglycerophosphoethanolamine, n-C18:0) (periplasm)
   1-Acyl-sn-glycero-3-phosphoethanolamine (n-C18:0) + H2O → Sn-Glycero-3-phosphoethanolamine + H+ + Octadecanoate (n-C18:0)  (periplasm)
   Genes: tesA [ECNA114_0476]

175. Phospholipase A2 (phosphatidylethanolamine, n-C18:1) (periplasm)
   H2O + Phosphatidylethanolamine (dioctadec-11-enoyl, n-C18:1) → 1-Acyl-sn-glycero-3-phosphoethanolamine (n-C18:1) + H+ + Octadecenoate (n-C18:1)  (periplasm)
   Genes: pldA [ECNA114_4112]

176. Lysophospholipase L1 (2-acylglycerophosphoethanolamine, n-C18:1) (periplasm)
   1-Acyl-sn-glycero-3-phosphoethanolamine (n-C18:1) + H2O → Sn-Glycero-3-phosphoethanolamine + H+ + Octadecenoate (n-C18:1)  (periplasm)
   Genes: tesA [ECNA114_0476]

177. Phosphatidylglycerol phosphate phosphatase (periplasm, n-C14:0), EC 3.1.3.27
   H2O + Phosphatidylglycerophosphate (didodecanoyl, n-C12:0) → Phosphatidylglycerol (didodecanoyl, n-C12:0) + Phosphate  (periplasm)
   Genes: pgpA [ECNA114_0395] or pgpB [ECNA114_1469]

178. Cardiolipin synthase (periplasmic, n-C12:0)
   2 Phosphatidylglycerol (didodecanoyl, n-C12:0) ⇌ Cardiolipin (tetradodecanoyl, n-C12:0) + Glycerol  (periplasm)
   Genes: ybhO [ECNA114_0721] or ECNA114_1420

179. Cardiolipin hydrolase (periplasm, n-C12:0)
   Cardiolipin (tetradodecanoyl, n-C12:0) + H2O → H+ + 1,2-didodecanoyl-sn-glycerol 3-phosphate + Phosphatidylglycerol (didodecanoyl, n-C12:0)  (periplasm)

180. Phosphatidate phosphatase (periplasmic, n-C12:0)
   H2O + 1,2-didodecanoyl-sn-glycerol 3-phosphate → 1,2-Diacyl-sn-glycerol (didodecanoyl, n-C12:0) + Phosphate  (periplasm)
   Genes: pgpB [ECNA114_1469]

181. Phospholipase A2 (phosphatidate, n-C12:0) (periplasm), EC 3.1.1.4
   H2O + 1,2-didodecanoyl-sn-glycerol 3-phosphate → 1-dodecanoyl-sn-glycerol 3-phosphate + Dodecanoate (n-C12:0) + H+  (periplasm)
   Genes: pldA [ECNA114_4112]

182. Lysophospholipase L1 (2-acylglycerophosphotidate, n-C12:0) (periplasm), EC 3.1.1.5
   1-dodecanoyl-sn-glycerol 3-phosphate + H2O → Dodecanoate (n-C12:0) + Glycerol 3-phosphate + H+  (periplasm)
   Genes: tesA [ECNA114_0476]

183. Phospholipase A1 (phosphatidate, n-C12:0) (periplasm), EC 3.1.1.32
   H2O + 1,2-didodecanoyl-sn-glycerol 3-phosphate → 2-dodecanoyl-sn-glycerol 3-phosphate + Dodecanoate (n-C12:0)  (periplasm)
   Genes: pldA [ECNA114_4112]

184. Phospholipase A1 (phosphatidylglycerol, n-C12:0) (periplasm)
   H2O + Phosphatidylglycerol (didodecanoyl, n-C12:0) → 2-Acyl-sn-glycero-3-phosphoglycerol (n-C12:0) + Dodecanoate (n-C12:0) + H+  (periplasm)
   Genes: pldA [ECNA114_4112]

185. Phospholipase A2 (phosphatidylglycerol, n-C12:0) (periplasm)
   H2O + Phosphatidylglycerol (didodecanoyl, n-C12:0) → 1-Acyl-sn-glycero-3-phosphoglycerol (n-C12:0) + Dodecanoate (n-C12:0) + H+  (periplasm)
   Genes: pldA [ECNA114_4112]

186. Lysophospholipase L1 (2-acylglycerophosphoglycerol, n-C12:0) (periplasm)
   1-Acyl-sn-glycero-3-phosphoglycerol (n-C12:0) + H2O → Dodecanoate (n-C12:0) + Glycerophosphoglycerol + H+  (periplasm)
   Genes: tesA [ECNA114_0476]

187. Glycerophosphodiester phosphodiesterase (Glycerophosphoglycerol), EC 3.1.4.46
   Glycerophosphoglycerol + H2O → Glycerol 3-phosphate + Glycerol + H+  (periplasm)
   Genes: glpQ [ECNA114_2331]

188. Cardiolipin synthase (periplasmic, n-C14:0)
   2 Phosphatidylglycerol (ditetradecanoyl, n-C14:0) ⇌ Cardiolipin (tetratetradecanoyl, n-C14:0) + Glycerol  (periplasm)
   Genes: ECNA114_1420 or ybhO [ECNA114_0721]

189. Cardiolipin hydrolase (periplasm, n-C14:0)
   Cardiolipin (tetratetradecanoyl, n-C14:0) + H2O → H+ + 1,2-ditetradecanoyl-sn-glycerol 3-phosphate + Phosphatidylglycerol (ditetradecanoyl, n-C14:0)  (periplasm)

190. Phosphatidate phosphatase (periplasmic, n-C14:0)
   H2O + 1,2-ditetradecanoyl-sn-glycerol 3-phosphate → 1,2-Diacyl-sn-glycerol (ditetradecanoyl, n-C14:0) + Phosphate  (periplasm)
   Genes: pgpB [ECNA114_1469]

191. Phospholipase A2 (phosphatidate, n-C14:0) (periplasm), EC 3.1.1.4
   H2O + 1,2-ditetradecanoyl-sn-glycerol 3-phosphate → 1-tetradecanoyl-sn-glycerol 3-phosphate + H+ + Tetradecanoate (n-C14:0)  (periplasm)
   Genes: pldA [ECNA114_4112]

192. Lysophospholipase L1 (2-acylglycerophosphotidate, n-C14:0) (periplasm), EC 3.1.1.5
   1-tetradecanoyl-sn-glycerol 3-phosphate + H2O → Glycerol 3-phosphate + H+ + Tetradecanoate (n-C14:0)  (periplasm)
   Genes: tesA [ECNA114_0476]

193. Phospholipase A1 (phosphatidate, n-C14:0) (periplasm), EC 3.1.1.32
   H2O + 1,2-ditetradecanoyl-sn-glycerol 3-phosphate → 2-tetradecanoyl-sn-glycerol 3-phosphate + Tetradecanoate (n-C14:0)  (periplasm)
   Genes: pldA [ECNA114_4112]

194. Phospholipase A1 (phosphatidylglycerol, n-C14:0) (periplasm)
   H2O + Phosphatidylglycerol (ditetradecanoyl, n-C14:0) → 2-Acyl-sn-glycero-3-phosphoglycerol (n-C14:0) + H+ + Tetradecanoate (n-C14:0)  (periplasm)
   Genes: pldA [ECNA114_4112]

195. Phospholipase A2 (phosphatidylglycerol, n-C14:0) (periplasm)
   H2O + Phosphatidylglycerol (ditetradecanoyl, n-C14:0) → 1-Acyl-sn-glycero-3-phosphoglycerol (n-C14:0) + H+ + Tetradecanoate (n-C14:0)  (periplasm)
   Genes: pldA [ECNA114_4112]

196. Lysophospholipase L1 (2-acylglycerophosphoglycerol, n-C14:0) (periplasm)
   1-Acyl-sn-glycero-3-phosphoglycerol (n-C14:0) + H2O → Glycerophosphoglycerol + H+ + Tetradecanoate (n-C14:0)  (periplasm)
   Genes: tesA [ECNA114_0476]

197. Cardiolipin synthase (periplasmic, n-C14:1)
   2 Phosphatidylglycerol (ditetradec-7-enoyl, n-C14:1) ⇌ Cardiolipin (tetratetradec-7-enoyl, n-C14:1) + Glycerol  (periplasm)
   Genes: ybhO [ECNA114_0721] or ECNA114_1420

198. Cardiolipin hydrolase (periplasm, n-C14:1)
   Cardiolipin (tetratetradec-7-enoyl, n-C14:1) + H2O → H+ + 1,2-ditetradec-7-enoyl-sn-glycerol 3-phosphate + Phosphatidylglycerol (ditetradec-7-enoyl, n-C14:1)  (periplasm)

199. Phosphatidate phosphatase (periplasmic, n-C14:1)
   H2O + 1,2-ditetradec-7-enoyl-sn-glycerol 3-phosphate → 1,2-Diacyl-sn-glycerol (ditetradec-7-enoyl, n-C14:1) + Phosphate  (periplasm)
   Genes: pgpB [ECNA114_1469]

200. Phospholipase A2 (phosphatidate, n-C14:1) (periplasm), EC 3.1.1.4
   H2O + 1,2-ditetradec-7-enoyl-sn-glycerol 3-phosphate → 1-tetradec-7-enoyl-sn-glycerol 3-phosphate + H+ + Tetradecenoate (n-C14:1)  (periplasm)
   Genes: pldA [ECNA114_4112]

201. Lysophospholipase L1 (2-acylglycerophosphotidate, n-C14:1) (periplasm), EC 3.1.1.5
   1-tetradec-7-enoyl-sn-glycerol 3-phosphate + H2O → Glycerol 3-phosphate + H+ + Tetradecenoate (n-C14:1)  (periplasm)
   Genes: tesA [ECNA114_0476]

202. Phospholipase A1 (phosphatidate, n-C14:1) (periplasm), EC 3.1.1.32
   H2O + 1,2-ditetradec-7-enoyl-sn-glycerol 3-phosphate → 2-tetradec-7-enoyl-sn-glycerol 3-phosphate + Tetradecenoate (n-C14:1)  (periplasm)
   Genes: pldA [ECNA114_4112]

203. Phospholipase A1 (phosphatidylglycerol, n-C14:1) (periplasm)
   H2O + Phosphatidylglycerol (ditetradec-7-enoyl, n-C14:1) → 2-Acyl-sn-glycero-3-phosphoglycerol (n-C14:1) + H+ + Tetradecenoate (n-C14:1)  (periplasm)
   Genes: pldA [ECNA114_4112]

204. Phospholipase A2 (phosphatidylglycerol, n-C14:1) (periplasm)
   H2O + Phosphatidylglycerol (ditetradec-7-enoyl, n-C14:1) → 1-Acyl-sn-glycero-3-phosphoglycerol (n-C14:1) + H+ + Tetradecenoate (n-C14:1)  (periplasm)
   Genes: pldA [ECNA114_4112]

205. Lysophospholipase L1 (2-acylglycerophosphoglycerol, n-C14:1) (periplasm)
   1-Acyl-sn-glycero-3-phosphoglycerol (n-C14:1) + H2O → Glycerophosphoglycerol + H+ + Tetradecenoate (n-C14:1)  (periplasm)
   Genes: tesA [ECNA114_0476]

206. Cardiolipin synthase (periplasmic, n-C16:0)
   2 Phosphatidylglycerol (dihexadecanoyl, n-C16:0) ⇌ Cardiolipin (tetrahexadecanoyl, n-C16:0) + Glycerol  (periplasm)
   Genes: ybhO [ECNA114_0721] or ECNA114_1420

207. Cardiolipin hydrolase (periplasm, n-C16:0)
   Cardiolipin (tetrahexadecanoyl, n-C16:0) + H2O → H+ + 1,2-dihexadecanoyl-sn-glycerol 3-phosphate + Phosphatidylglycerol (dihexadecanoyl, n-C16:0)  (periplasm)

208. Phosphatidate phosphatase (periplasmic, n-C16:0), EC 3.1.3.4
   H2O + 1,2-dihexadecanoyl-sn-glycerol 3-phosphate → 1,2-Diacyl-sn-glycerol (dihexadecanoyl, n-C16:0) + Phosphate  (periplasm)
   Genes: pgpB [ECNA114_1469]

209. Phospholipase A2 (phosphatidate, n-C16:0) (periplasm), EC 3.1.1.4
   H2O + 1,2-dihexadecanoyl-sn-glycerol 3-phosphate → 1-hexadecanoyl-sn-glycerol 3-phosphate + H+ + Hexadecanoate (n-C16:0)  (periplasm)
   Genes: pldA [ECNA114_4112]

210. Lysophospholipase L1 (2-acylglycerophosphotidate, n-C16:0) (periplasm), EC 3.1.1.5
   1-hexadecanoyl-sn-glycerol 3-phosphate + H2O → Glycerol 3-phosphate + H+ + Hexadecanoate (n-C16:0)  (periplasm)
   Genes: tesA [ECNA114_0476]

211. Phospholipase A1 (phosphatidate, n-C16:0) (periplasm), EC 3.1.1.32
   H2O + 1,2-dihexadecanoyl-sn-glycerol 3-phosphate → 2-hexadecanoyl-sn-glycerol 3-phosphate + Hexadecanoate (n-C16:0)  (periplasm)
   Genes: pldA [ECNA114_4112]

212. Apolipoprotein N-acyltransferase (phosphatidylglycerol, periplasm)
   Applipoprotein + Phosphatidylglycerol (dihexadecanoyl, n-C16:0) → 2-Acyl-sn-glycero-3-phosphoglycerol (n-C16:0) + Lipoprotein  (periplasm)
   Genes: lnt [ECNA114_0596] and lpp [ECNA114_1724]

213. Phospholipase A1 (phosphatidylglycerol, n-C16:0) (periplasm)
   H2O + Phosphatidylglycerol (dihexadecanoyl, n-C16:0) → 2-Acyl-sn-glycero-3-phosphoglycerol (n-C16:0) + H+ + Hexadecanoate (n-C16:0)  (periplasm)
   Genes: pldA [ECNA114_4112]

214. Phospholipase A2 (phosphatidylglycerol, n-C16:0) (periplasm)
   H2O + Phosphatidylglycerol (dihexadecanoyl, n-C16:0) → 1-Acyl-sn-glycero-3-phosphoglycerol (n-C16:0) + H+ + Hexadecanoate (n-C16:0)  (periplasm)
   Genes: pldA [ECNA114_4112]

215. Lysophospholipase L1 (2-acylglycerophosphoglycerol, n-C16:0) (periplasm)
   1-Acyl-sn-glycero-3-phosphoglycerol (n-C16:0) + H2O → Glycerophosphoglycerol + H+ + Hexadecanoate (n-C16:0)  (periplasm)
   Genes: tesA [ECNA114_0476]

216. Cardiolipin synthase (periplasmic, n-C16:1)
   2 Phosphatidylglycerol (dihexadec-9-enoyl, n-C16:1) ⇌ Cardiolipin (tetrahexadec-9-enoyl, n-C16:1) + Glycerol  (periplasm)
   Genes: ECNA114_1420 or ybhO [ECNA114_0721]

217. Cardiolipin hydrolase (periplasm, n-C16:1)
   Cardiolipin (tetrahexadec-9-enoyl, n-C16:1) + H2O → H+ + 1,2-dihexadec-9-enoyl-sn-glycerol 3-phosphate + Phosphatidylglycerol (dihexadec-9-enoyl, n-C16:1)  (periplasm)

218. Phosphatidate phosphatase (periplasmic, n-C16:1)
   H2O + 1,2-dihexadec-9-enoyl-sn-glycerol 3-phosphate → 1,2-Diacyl-sn-glycerol (dihexadec-9-enoyl, n-C16:1) + Phosphate  (periplasm)
   Genes: pgpB [ECNA114_1469]

219. Phospholipase A2 (phosphatidate, n-C16:1) (periplasm)
   H2O + 1,2-dihexadec-9-enoyl-sn-glycerol 3-phosphate → 1-hexadec-9-enoyl-sn-glycerol 3-phosphate + H+ + Hexadecenoate (n-C16:1)  (periplasm)
   Genes: pldA [ECNA114_4112]

220. Lysophospholipase L1 (2-acylglycerophosphotidate, n-C16:1) (periplasm)
   1-hexadec-9-enoyl-sn-glycerol 3-phosphate + H2O → Glycerol 3-phosphate + H+ + Hexadecenoate (n-C16:1)  (periplasm)
   Genes: tesA [ECNA114_0476]

221. Phospholipase A1 (phosphatidate, n-C16:1) (periplasm)
   H2O + 1,2-dihexadec-9-enoyl-sn-glycerol 3-phosphate → 2-hexadec-9-enoyl-sn-glycerol 3-phosphate + Hexadecenoate (n-C16:1)  (periplasm)
   Genes: pldA [ECNA114_4112]

222. Phospholipase A1 (phosphatidylglycerol, n-C16:1) (periplasm)
   H2O + Phosphatidylglycerol (dihexadec-9-enoyl, n-C16:1) → 2-Acyl-sn-glycero-3-phosphoglycerol (n-C16:1) + H+ + Hexadecenoate (n-C16:1)  (periplasm)
   Genes: pldA [ECNA114_4112]

223. Phospholipase A2 (phosphatidylglycerol, n-C16:1) (periplasm)
   H2O + Phosphatidylglycerol (dihexadec-9-enoyl, n-C16:1) → 1-Acyl-sn-glycero-3-phosphoglycerol (n-C16:1) + H+ + Hexadecenoate (n-C16:1)  (periplasm)
   Genes: pldA [ECNA114_4112]

224. Lysophospholipase L1 (2-acylglycerophosphoglycerol, n-C16:1) (periplasm)
   1-Acyl-sn-glycero-3-phosphoglycerol (n-C16:1) + H2O → Glycerophosphoglycerol + H+ + Hexadecenoate (n-C16:1)  (periplasm)
   Genes: tesA [ECNA114_0476]

225. Cardiolipin synthase (periplasmic, n-C18:0)
   2 Phosphatidylglycerol (dioctadecanoyl, n-C18:0) ⇌ Cardiolipin (tetraoctadecanoyl, n-C18:0) + Glycerol  (periplasm)
   Genes: ybhO [ECNA114_0721] or ECNA114_1420

226. Cardiolipin hydrolase (periplasm, n-C18:0)
   Cardiolipin (tetraoctadecanoyl, n-C18:0) + H2O → H+ + 1,2-dioctadecanoyl-sn-glycerol 3-phosphate + Phosphatidylglycerol (dioctadecanoyl, n-C18:0)  (periplasm)

227. Phosphatidate phosphatase (periplasmic, n-C18:0)
   H2O + 1,2-dioctadecanoyl-sn-glycerol 3-phosphate → 1,2-Diacyl-sn-glycerol (dioctadecanoyl, n-C18:0) + Phosphate  (periplasm)
   Genes: pgpB [ECNA114_1469]

228. Phospholipase A2 (phosphatidate, n-C18:0) (periplasm), EC 3.1.1.4
   H2O + 1,2-dioctadecanoyl-sn-glycerol 3-phosphate → 1-octadecanoyl-sn-glycerol 3-phosphate + H+ + Octadecanoate (n-C18:0)  (periplasm)
   Genes: pldA [ECNA114_4112]

229. Lysophospholipase L1 (2-acylglycerophosphotidate, n-C18:0) (periplasm), EC 3.1.1.5
   1-octadecanoyl-sn-glycerol 3-phosphate + H2O → Glycerol 3-phosphate + H+ + Octadecanoate (n-C18:0)  (periplasm)
   Genes: tesA [ECNA114_0476]

230. Phospholipase A1 (phosphatidate, n-C18:0) (periplasm), EC 3.1.1.32
   H2O + 1,2-dioctadecanoyl-sn-glycerol 3-phosphate → 2-octadecanoyl-sn-glycerol 3-phosphate + Octadecanoate (n-C18:0)  (periplasm)
   Genes: pldA [ECNA114_4112]

231. Phospholipase A1 (phosphatidylglycerol, n-C18:0) (periplasm)
   H2O + Phosphatidylglycerol (dioctadecanoyl, n-C18:0) → 2-Acyl-sn-glycero-3-phosphoglycerol (n-C18:0) + H+ + Octadecanoate (n-C18:0)  (periplasm)
   Genes: pldA [ECNA114_4112]

232. Phospholipase A2 (phosphatidylglycerol, n-C18:0) (periplasm)
   H2O + Phosphatidylglycerol (dioctadecanoyl, n-C18:0) → 1-Acyl-sn-glycero-3-phosphoglycerol (n-C18:0) + H+ + Octadecanoate (n-C18:0)  (periplasm)
   Genes: pldA [ECNA114_4112]

233. Lysophospholipase L1 (2-acylglycerophosphoglycerol, n-C18:0) (periplasm)
   1-Acyl-sn-glycero-3-phosphoglycerol (n-C18:0) + H2O → Glycerophosphoglycerol + H+ + Octadecanoate (n-C18:0)  (periplasm)
   Genes: tesA [ECNA114_0476]

234. Cardiolipin synthase (periplasmic, n-C18:1)
   2 Phosphatidylglycerol (dioctadec-11-enoyl, n-C18:1) ⇌ Cardiolipin (tetraoctadec-11-enoyl, n-C18:1) + Glycerol  (periplasm)
   Genes: ybhO [ECNA114_0721] or ECNA114_1420

235. Cardiolipin hydrolase (periplasm, n-C18:1)
   Cardiolipin (tetraoctadec-11-enoyl, n-C18:1) + H2O → H+ + 1,2-dioctadec-11-enoyl-sn-glycerol 3-phosphate + Phosphatidylglycerol (dioctadec-11-enoyl, n-C18:1)  (periplasm)

236. Phosphatidate phosphatase (periplasmic, n-C18:1)
   H2O + 1,2-dioctadec-11-enoyl-sn-glycerol 3-phosphate → 1,2-Diacyl-sn-glycerol (dioctadec-11-enoyl, n-C18:1) + Phosphate  (periplasm)
   Genes: pgpB [ECNA114_1469]

237. Phospholipase A1 (phosphatidate, n-C18:1) (periplasm)
   H2O + 1,2-dioctadec-11-enoyl-sn-glycerol 3-phosphate → 2-octadec-11-enoyl-sn-glycerol 3-phosphate + Octadecenoate (n-C18:1)  (periplasm)
   Genes: pldA [ECNA114_4112]

238. Phospholipase A2 (phosphatidate, n-C18:1) (periplasm)
   H2O + 1,2-dioctadec-11-enoyl-sn-glycerol 3-phosphate → 1-octadec-11-enoyl-sn-glycerol 3-phosphate + H+ + Octadecenoate (n-C18:1)  (periplasm)
   Genes: pldA [ECNA114_4112]

239. Lysophospholipase L1 (2-acylglycerophosphotidate, n-C18:1) (periplasm)
   1-octadec-11-enoyl-sn-glycerol 3-phosphate + H2O → Glycerol 3-phosphate + H+ + Octadecenoate (n-C18:1)  (periplasm)
   Genes: tesA [ECNA114_0476]

240. Phospholipase A1 (phosphatidylglycerol, n-C18:1) (periplasm)
   H2O + Phosphatidylglycerol (dioctadec-11-enoyl, n-C18:1) → 2-Acyl-sn-glycero-3-phosphoglycerol (n-C18:1) + H+ + Octadecenoate (n-C18:1)  (periplasm)
   Genes: pldA [ECNA114_4112]

241. Phospholipase A2 (phosphatidylglycerol, n-C18:1) (periplasm)
   H2O + Phosphatidylglycerol (dioctadec-11-enoyl, n-C18:1) → 1-Acyl-sn-glycero-3-phosphoglycerol (n-C18:1) + H+ + Octadecenoate (n-C18:1)  (periplasm)
   Genes: pldA [ECNA114_4112]

242. Lysophospholipase L1 (2-acylglycerophosphoglycerol, n-C18:1) (periplasm)
   1-Acyl-sn-glycero-3-phosphoglycerol (n-C18:1) + H2O → Glycerophosphoglycerol + H+ + Octadecenoate (n-C18:1)  (periplasm)
   Genes: tesA [ECNA114_0476]

243. Phosphatidylglycerol phosphate phosphatase (periplasm, n-C14:0)
   H2O + Phosphatidylglycerophosphate (ditetradecanoyl, n-C14:0) → Phosphatidylglycerol (ditetradecanoyl, n-C14:0) + Phosphate  (periplasm)
   Genes: pgpA [ECNA114_0395] or pgpB [ECNA114_1469]

244. Phosphatidylglycerol phosphate phosphatase (periplasm, n-C14:1)
   H2O + Phosphatidylglycerophosphate (ditetradec-7-enoyl, n-C14:1) → Phosphatidylglycerol (ditetradec-7-enoyl, n-C14:1) + Phosphate  (periplasm)
   Genes: pgpA [ECNA114_0395] or pgpB [ECNA114_1469]

245. Phosphatidylglycerol phosphate phosphatase (periplasm, n-C16:0), EC 3.1.3.27
   H2O + Phosphatidylglycerophosphate (dihexadecanoyl, n-C16:0) → Phosphatidylglycerol (dihexadecanoyl, n-C16:0) + Phosphate  (periplasm)
   Genes: pgpA [ECNA114_0395] or pgpB [ECNA114_1469]

246. Phosphatidylglycerol phosphate phosphatase (periplasm, n-C16:1), EC 3.1.3.27
   H2O + Phosphatidylglycerophosphate (dihexadec-9-enoyl, n-C16:1) → Phosphatidylglycerol (dihexadec-9-enoyl, n-C16:1) + Phosphate  (periplasm)
   Genes: pgpA [ECNA114_0395] or pgpB [ECNA114_1469]

247. Phosphatidylglycerol phosphate phosphatase (periplasm, n-C18:0), EC 3.1.3.27
   H2O + Phosphatidylglycerophosphate (dioctadecanoyl, n-C18:0) → Phosphatidylglycerol (dioctadecanoyl, n-C18:0) + Phosphate  (periplasm)
   Genes: pgpA [ECNA114_0395] or pgpB [ECNA114_1469]

248. Phosphatidylglycerol phosphate phosphatase (periplasm, n-C18:1), EC 3.1.3.27
   H2O + Phosphatidylglycerophosphate (dioctadec-11-enoyl, n-C18:1) → Phosphatidylglycerol (dioctadec-11-enoyl, n-C18:1) + Phosphate  (periplasm)
   Genes: pgpA [ECNA114_0395] or pgpB [ECNA114_1469]